Pyruvate kinase (gene PYK, UniProt Q4L739, HMDBP13259); also called PK

Organism: Staphylococcus haemolyticus JCSC1435
EC: 2.7.1.40
Domains: PK (PF00224), PK_C (PF02887), PEP-utilizers (PF00391)

Pathways:
Biosynthesis of amino acids (map01230); Biosynthesis of cofactors (map01240); Biosynthesis of secondary metabolites (map01110); Carbon metabolism (map01200); glycolysis; Glycolysis / Gluconeogenesis (map00010); Microbial metabolism in diverse environments (map01120); Purine metabolism (map00230); Pyruvate metabolism (map00620)

Gene Ontology:
Molecular function: ATP binding; potassium ion binding; pyruvate kinase activity; kinase activity; magnesium ion binding

References:
PMID 16237012